# mbk-2 Caeel

Organism: Caenorhabditis elegans
Source: Phospho.ELM

Substrates and sites (1):
- oma-1 (CCCH-type zinc finger protein oma-1): T239 HPLEMFARPSTPDEPAAKLPL; S302 DAWNMAHRPASPLDSMVLGSA; PMID 18854162, 16343905
